Organism: Homo sapiens

Regulation collected from pathway and interaction resources:
- CUL2 (Cullin-2) inhibits [this gene product] [SIGNOR; PMID 29367246]
- hsa-let-7a-3p targets the mRNA of [this gene product] [miRTarBase; PMID 26991540]
- Binding partners, no direction known: [this gene product] [DIP, HINT; PMID 25914058, 27991903]

Intercellular roles and location: intracellular

Target: APOBEC3A
Identifier: P31941
Protein name: DNA dC->dU-editing enzyme APOBEC-3A